hsa-miR-548z
Mus musculus, miRTarBase

Content: experimentally tested microRNA to target interactions; genes are those of the organism named

Weak evidence from HITS-CLIP聽, PMID 24038734 (1):
H6pd
